Organism: Homo sapiens

Regulation collected from pathway and interaction resources:
- AR (Androgen receptor) regulates transcription of [this gene product] [HTRIdb; PMID 20610535]
- CTNNB1 (Catenin beta-1) induces transcription of [this gene product] [IntAct; PMID 15930302]
- HIF1A (Hypoxia-inducible factor 1-alpha) regulates transcription of [this gene product] [HTRIdb; PMID 19828020]
- SOX11 (Transcription factor SOX-11) induces transcription of [this gene product] [GOA; PMID 21124928]

Intercellular roles and location: ecm, intracellular, secreted, transmembrane, transmembrane predicted

Target: HILPDA
Identifier: Q9Y5L2
Protein name: Hypoxia-inducible lipid droplet-associated protein